Organism: Homo sapiens
Source: CORUM
Cell line: HEK 293T cells
Purification: affinity chromatography technology; coimmunoprecipitation
Reference: PMID 19376773

Subunits (2):
- GNB5 (G protein subunit beta 5): Guanine nucleotide-binding protein subunit beta-5
- PDCL (phosducin like): Phosducin-like protein

Complex: GNB5-PDCL complex
Functions: regulation of G protein-coupled receptor signaling pathway
